MNXR157376: Fatty Acid Beta Oxidation (C18:4->C16:4), Peroxisomal

Reaction: NADH (MNXM10) + acetyl-CoA (MNXM1104266) + (4Z,7Z,10Z,13Z)-hexadecatetraenoyl-CoA (MNXM1104955) + H(+) (MNXM1) + H2O2 (MNXM732620) = (6Z,9Z,12Z,15Z)-octadecatetraenoyl-CoA (MNXM1103967) + CoA (MNXM727276) + O2 (MNXM735438) + NAD(+) (MNXM8) + H2O (WATER)
Mass and charge balanced.
Compounds:
- NADH (MNXM10; chebi:57945), C21H27N7O14P2, charge -2, SMILES NC(=O)C1=CN([C@@H]2O[C@H](COP(=O)([O-])OP(=O)([O-])OC[C@H]3O[C@@H](N4C=NC5=C4N=CN=C5N)[C@H](O)[C@@H]3O)[C@@H](O)[C@H]2O)C=CC1
- acetyl-CoA (MNXM1104266; chebi:57288), C23H34N7O17P3S, charge -4, SMILES CC(=O)SCCNC(=O)CCNC(=O)[C@H](O)C(C)(C)COP(=O)([O-])OP(=O)([O-])OC[C@H]1O[C@@H](N2C=NC3=C2N=CN=C3N)[C@H](O)[C@@H]1OP(=O)([O-])[O-]
- (4Z,7Z,10Z,13Z)-hexadecatetraenoyl-CoA (MNXM1104955; chebi:233765), C37H54N7O17P3S, charge -4, SMILES CC/C=C\C/C=C\C/C=C\C/C=C\CCC(=O)SCCNC(=O)CCNC(=O)[C@H](O)C(C)(C)COP(=O)([O-])OP(=O)([O-])OC[C@H]1O[C@@H](N2C=NC3=C2N=CN=C3N)[C@H](O)[C@@H]1OP(=O)([O-])[O-]
- H(+) (MNXM1; mnx:PROTON), H, charge 1, SMILES [H+]
- H2O2 (MNXM732620; chebi:16240), H2O2, charge 0, SMILES [H]OO[H]
- (6Z,9Z,12Z,15Z)-octadecatetraenoyl-CoA (MNXM1103967; chebi:71489), C39H58N7O17P3S, charge -4, SMILES CC/C=C\C/C=C\C/C=C\C/C=C\CCCCC(=O)SCCNC(=O)CCNC(=O)[C@H](O)C(C)(C)COP(=O)([O-])OP(=O)([O-])OC[C@H]1O[C@@H](N2C=NC3=C2N=CN=C3N)[C@H](O)[C@@H]1OP(=O)([O-])[O-]
- CoA (MNXM727276; chebi:57287), C21H32N7O16P3S, charge -4, SMILES CC(C)(COP(=O)([O-])OP(=O)([O-])OC[C@H]1O[C@@H](N2C=NC3=C2N=CN=C3N)[C@H](O)[C@@H]1OP(=O)([O-])[O-])[C@@H](O)C(=O)NCCC(=O)NCCS
- O2 (MNXM735438; chebi:15379), O2, charge 0, SMILES O=O
- NAD(+) (MNXM8; chebi:57540), C21H26N7O14P2, charge -1, SMILES NC(=O)C1=CC=C[N+]([C@@H]2O[C@H](COP(=O)([O-])OP(=O)([O-])OC[C@H]3O[C@@H](N4C=NC5=C4N=CN=C5N)[C@H](O)[C@@H]3O)[C@@H](O)[C@H]2O)=C1
- H2O (WATER; mnx:WATER), H2O, charge 0, SMILES [H]O[H]

The same reaction in each source database:
- BiGG FAOXC184C164x (Fatty Acid Beta Oxidation (C18:4->C16:4), Peroxisomal): Acetyl-CoA + Hydrogen peroxide + H+ + Nicotinamide adenine dinucleotide - reduced + 4,7,10,13-Hexadecatetraenoyl Coenzyme A = Coenzyme A + H2O H2O + Nicotinamide adenine dinucleotide + O2 O2 + Stearidonyl coenzyme A
